Pathway figure: Activation pattern of NF-KB pathway in lung cell lines infected with SARS-CoV-2
Paper: Mechanistic modeling of the SARS-CoV-2 disease map. Kinza Rian, et al. BioData Min. 2021;14:5. PMC7817765, F1
Automatic matches of the figure's words to Homo sapiens gene names (unchecked): AR, TRA, HLA-DRB1, RAC1, NFKB1, TLR2, AKT3, IRF5, IRAK4, IKBKB, MAP2K1, FOS, TAB2, CD14, MAPK14, TLR3, BIRC2, LTA, JUN

Caption: a Activation pattern of NF-KB pathway in lung cell lines infected with SARS-CoV-2. b Detail of NF-KB pathway’s circuit with TNF as effector protein. c Heatmap representing activation values of all the circuits in COVID-19 disease map (left) and a representation of a Principal Component Analysis based on signaling profiles of the samples that clearly segregates the two conditions studied: controls are represented in dark blue and cases in purple (right). d An example of the Perturbation effect option simulating the effect of Siltuximab (targeting IL6 protein) in Toll-like signaling pathway. Individual gene expression levels in each node are represented green scale. e An example of the Variant interpreter option simulating the effect of a loss of function mutation in NFKBIA protein over lung tissue pathway activity in the TNF signaling pathway. Mean values of gene expression levels in each node are represented in green scale
